Protoporphyrin-IX biosynthesis in Bacillus cereus (strain Q1)

Class: Porphyrin-containing compound metabolism

Sub-pathway: 5-aminolevulinate from L-glutamyl-tRNA(Glu)
Step 1 of 2: Glutamyl-tRNA reductase, gene hemA (BCQ_4253), UniProt B9IZ41, EC 1.2.1.70
  (S)-4-amino-5-oxopentanoate + tRNA(Glu) + NADP(+) = L-glutamyl-tRNA(Glu) + NADPH + H(+) [RHEA:12344]
  Evidence for the pathway: by sequence model
Step 2 of 2: Glutamate-1-semialdehyde 2,1-aminomutase 1, gene hemL1 (BCQ_0559), UniProt B9J3N2, EC 5.4.3.8
  (S)-4-amino-5-oxopentanoate = 5-aminolevulinate [RHEA:14265]
  Cofactors: pyridoxal 5'-phosphate
  Location: Cytoplasm
  Evidence for the pathway: by sequence model
Step 2 of 2: Glutamate-1-semialdehyde 2,1-aminomutase 2, gene hemL2 (BCQ_4248), UniProt B9IZ36, EC 5.4.3.8
  (S)-4-amino-5-oxopentanoate = 5-aminolevulinate [RHEA:14265]
  Cofactors: pyridoxal 5'-phosphate
  Location: Cytoplasm
  Evidence for the pathway: by sequence model

Sub-pathway: coproporphyrinogen-III from 5-aminolevulinate
Step 2 of 4: Porphobilinogen deaminase, gene hemC (BCQ_4251), UniProt B9IZ39, EC 2.5.1.61
  4 porphobilinogen + H2O = hydroxymethylbilane + 4 NH4(+) [RHEA:13185]
  Cofactors: dipyrromethane
  Evidence for the pathway: by sequence model
